EC 1.13.11.52: indoleamine 2,3-dioxygenase (BRENDA) (part 4 of 19)
Reaction: D-tryptophan + O2 = N-formyl-D-kynurenine
Inhibitors (-) in Homo sapiens: 5-fluoro-DL-tryptophan (1 mM, 32% inhibition relative to L-tryptophan, 50 mM potassium phosphate, pH 6.5, 10 mM ascorbic acid, 0.01 mM methylene blue, 0.1 mg catalase, 37°C, 10 min) [Southan 1996]; 5-hydroxy-L-tryptophan (1 mM, 12% inhibition relative to L-tryptophan, 50 mM potassium phosphate, pH 6.5, 10 mM ascorbic acid, 0.01 mM methylene blue, 0.1 mg catalase, 37°C, 10 min) [Southan 1996]; 5-methoxy-DL-tryptophan (1 mM, 35% inhibition relative to L-tryptophan, 50 mM potassium phosphate, pH 6.5, 10 mM ascorbic acid, 0.01 mM methylene blue, 0.1 mg catalase, 37°C, 10 min) [Southan 1996]; 5-methyl-DL-tryptophan (1 mM, 6% inhibition relative to L-tryptophan, 50 mM potassium phosphate, pH 6.5, 10 mM ascorbic acid, 0.01 mM methylene blue, 0.1 mg catalase, 37°C, 10 min) [Southan 1996]; 6-fluoro-DL-tryptophan (1 mM, 54% inhibition relative to L-tryptophan, 50 mM potassium phosphate, pH 6.5, 10 mM ascorbic acid, 0.01 mM methylene blue, 0.1 mg catalase, 37°C, 10 min) [Southan 1996]; 6-methyl-DL-tryptophan (1 mM, 20% inhibition relative to L-tryptophan, 50 mM potassium phosphate, pH 6.5, 10 mM ascorbic acid, 0.01 mM methylene blue, 0.1 mg catalase, 37°C, 10 min) [Southan 1996]; 6-nitro-D-tryptophan (1 mM, 7% inhibition relative to L-tryptophan, 50 mM potassium phosphate, pH 6.5, 10 mM ascorbic acid, 0.01 mM methylene blue, 0.1 mg catalase, 37°C, 10 min) [Southan 1996]; 6-nitro-L-tryptophan (1 mM, competitive inhibition, 52% inhibition relative to L-tryptophan, 50 mM potassium phosphate, pH 6.5, 10 mM ascorbic acid, 0.01 mM methylene blue, 0.1 mg catalase, 37°C, 10 min) [Southan 1996]; 7-methyl-DL-tryptophan (1 mM, 36% inhibition relative to L-tryptophan, 50 mM potassium phosphate, pH 6.5, 10 mM ascorbic acid, 0.01 mM methylene blue, 0.1 mg catalase, 37°C, 10 min) [Southan 1996]; alpha-methyl-DL-tryptophan (1 mM, 1% inhibition relative to L-tryptophan, 50 mM potassium phosphate, pH 6.5, 10 mM ascorbic acid, 0.01 mM methylene blue, 0.1 mg catalase, 37°C, 10 min) [Southan 1996]; alpha-N-methyl-L-tryptophan (1 mM, 33% inhibition relative to L-tryptophan, 50 mM potassium phosphate, pH 6.5, 10 mM ascorbic acid, 0.01 mM methylene blue, 0.1 mg catalase, 37°C, 10 min) [Southan 1996]; beta-Methyl-DL-tryptophan (1 mM, 7% inhibition relative to L-tryptophan, 50 mM potassium phosphate, pH 6.5, 10 mM ascorbic acid, 0.01 mM methylene blue, 0.1 mg catalase, 37°C, 10 min) [Southan 1996]; Indole-3-propionic acid [Southan 1996]; L-tryptophan (substrate inhibition at 0.14 mM and greater) [Southan 1996]
Inhibitors (-) in Homo sapiens: L-tryptophan ethyl ester (1 mM, 7% inhibition relative to L-tryptophan, 50 mM potassium phosphate, pH 6.5, 10 mM ascorbic acid, 0.01 mM methylene blue, 0.1 mg catalase, 37°C, 10 min) [Southan 1996]; L-tryptophan methyl ester (1 mM, 30% inhibition relative to L-tryptophan, 50 mM potassium phosphate, pH 6.5, 10 mM ascorbic acid, 0.01 mM methylene blue, 0.1 mg catalase, 37°C, 10 min) [Southan 1996]; not inhibited by 6-nitro-D-tryptophan and indole-nitrogen substituted analogues of trytophan [Southan 1996]; N-acetyl-L-tryptophan (1 mM, 7% inhibition relative to L-tryptophan, 50 mM potassium phosphate, pH 6.5, 10 mM ascorbic acid, 0.01 mM methylene blue, 0.1 mg catalase, 37°C, 10 min) [Southan 1996]; H2O2 [Thomas 1999]; interleukin-4 [Thomas 1999]; transforming growth factor-beta (inhibits expression in skin and synovial fibroblasts) [Thomas 1999]; NO (can inhibit hIDO by directly binding to the heme iron) [Samelson-Jones 2006]; imidodicarbonimidic diamide, N-methyl-N''-9-phenanthrenyl-, monohydrochloride [Vottero 2006]; methyl-thiohydantoin-tryptophan (limited selectivity towards indoleamine 2,3-dioxygenase) [Vottero 2006]; NSC 401366 (competitive with respect to tryptophan) [Vottero 2006]; exiguamine A (inihibor isolated from the marine sponge Neopetrosia exigua) [Brastianos 2006]; 2-hydroxygarveatin E [Pereira 2006]; 2-hydroxygarvin A [Pereira 2006]; annulin A [Pereira 2006]; annulin B [Pereira 2006, Kumar 2008a, Pearson 2010, Di Pucchio 2010, Roehrig 2010]; garveatin A [Pereira 2006]; garveatin C [Pereira 2006]; garveatin E [Pereira 2006]; 4-phenylimidazole [Sugimoto 2006, Kumar 2008b, Roehrig 2019, Dolsak 2021]; 1-methyl-L-tryptophan [Austin 2009, Macchiarulo 2009, Qian 2009, Roehrig 2010, Mao 2011]; norharman [Austin 2009]; 1-methyl-D-tryptophan (IDO2 is the preferred biochemical target of the antitumor indoleamine 2,3-dioxygenase inhibitory compound D-1-methyl-tryptophan) [Metz 2007]; NO (inhibits activity reversibly by binding to the active site heme to trap the enzyme as an inactive nitrosyl-FeII enzyme adduct with Trp bound and O2 displaced. Reversible inhibition by NO may represent an important mechanism in controlling the immune regulatory actions of IDO) [Thomas 2007]; review article sumarizing data of many inhibitors of indoleamine 2,3-dioxygenase [Macchiarulo 2009]; vitamin K3 (menadione) [Macchiarulo 2009]; 1-Methyltryptophan [Nakashima 2008, Curti 2009, Kumar 2008a, Yue 2009, Pearson 2010, John 2010, Yu 2010]; [4-(1,4-dioxido-1,2,4-benzotriazin-3-yl)aminobutyl]-(2S)-N-tert-butoxycarbonyl-2-amino-(1-methyl-indole-3-yl)propanamide [Nakashima 2008]
Inhibitors (-) in Homo sapiens: [4-(1-oxido-1,2,4-benzotriazin-3-yl)aminobutyl]-(2S)-N-tert-butoxycarbonyl-2-amino-(1-methyl-indole-3-yl)propanamide [Nakashima 2008]; [5-(1,4-dioxido-1,2,4-benzotriazin-3-yl)aminopentyl]-(2S)-N-tert-butoxycarbonyl-2-amino-(1-methyl-indole-3-yl)propanamide [Nakashima 2008]; [5-(1-oxido-1,2,4-benzotriazin-3-yl)aminopentyl]-(2S)-N-tert-butoxycarbonyl-2-amino-(1-methyl-indole-3-yl)propanamide [Nakashima 2008]; brassinin [Curti 2009, Matsuno 2010, Di Pucchio 2010, Roehrig 2010]; methyl-thiohydantoin tryptophan [Curti 2009]; 1-L-methyltryptophan [Spekker 2009]; 1-methyl-L-tryptophan (substrate inhibition, 1-methyl-D-tryptophan exhibits no inhibitory effect) [Lu 2009]; L-tryptophan (substrate inhibition) [Lu 2009]; mitomycin C [Lu 2009]; L-tryptophan (substrate inhibition (above 0.05 mM)) [Nickel 2009]; 1-methyl-D-tryptophan [Chen 2008]; (3R,4S and 3S,4R)-3-bromo-4-hydroxy-2,2-dimethyl-3,4-dihydro-2H-benzo[g]chromene-5,10-dione [Kumar 2008a]; (3R,4S and 3S,4R)-3-hydroxy-2,2-dimethyl-4-morpholino-3,4-dihydro-2H-benzo[g]chromene-5,10-dione [Kumar 2008a]; (3R,4S and 3S,4R)-3-hydroxy-4-methoxy-2,2-dimethyl-3,4-dihydro-2H-benzo[g]chromene-5,10-dione [Kumar 2008a]; (3R,4S and 3S,4R)-4-(allylamino)-3-hydroxy-2,2-dimethyl-3,4-dihydro-2H-benzo[g]chromene-5,10-dione [Kumar 2008a]; (3R,4S and 3S,4R)-4-(benzylamino)-3-hydroxy-2,2-dimethyl-3,4-dihydro-2H-benzo[g]chromene-5,10-dione [Kumar 2008a]; (3R,4S and 3S,4R)-4-(benzylthio)-3-hydroxy-2,2-dimethyl-3,4-dihydro-2H-benzo[g]chromene-5,10-dione [Kumar 2008a]; (3R,4S and 3S,4R)-4-(butylamino)-3-hydroxy-2,2-dimethyl-3,4-dihydro-2H-benzo[g]chromene-5,10-dione [Kumar 2008a]; (3S,4S and 3R,4R)-3,4-dihydroxy-2,2-dimethyl-3,4-dihydro-2H-benzo[g]chromene-5,10-dione (alpha-lapachone) [Kumar 2008a]; (3S,4S and 3R,4R)-3-hydroxy-2,2-dimethyl-4-morpholino-3,4-dihydro-2H-benzo[g]chromene-5,10-dione [Kumar 2008a]; (3S,4S and 3R,4R)-3-hydroxy-4-methoxy-2,2-dimethyl-3,4-dihydro-2H-benzo[g]chromene-5,10-dione [Kumar 2008a]; (3S,4S and 3R,4R)-4-(allylamino)-3-hydroxy-2,2-dimethyl-3,4-dihydro-2H-benzo[g]chromene-5,10-dione [Kumar 2008a]; (3S,4S and 3R,4R)-4-(benzylamino)-3-hydroxy-2,2-dimethyl-3,4-dihydro-2H-benzo[g]chromene-5,10-dione [Kumar 2008a]; (3S,4S and 3R,4R)-4-(benzyloxy)-3-hydroxy-2,2-dimethyl-3,4-dihydro-2H-benzo[g]chromene-5,10-dione [Kumar 2008a]; (3S,4S and 3R,4R)-4-(benzylthio)-3-hydroxy-2,2-dimethyl-3,4-dihydro-2H-benzo[g]chromene-5,10-dione [Kumar 2008a]; (3S,4S)-4-(benzylamino)-3,9-dihydroxy-2,2-dimethyl-3,4-dihydro-2H-benzo[g]chromene-5,10-dione [Kumar 2008a]
Inhibitors (-) in Homo sapiens: (3S,4S)-4-(butylamino)-3-hydroxy-2,2-dimethyl-3,4-dihydro-2H-benzo[g]chromene-5,10-dione [Kumar 2008a]; (S)-2-amino-5-((R)-1-(carboxymethylamino)-3-(1,4-dihydroxy-3-methylnaphthalen-2-ylthio)-1-oxopropan-2-ylamino)-5-oxopentanoic acid [Kumar 2008a]; (S)-2-amino-5-((R)-1-(carboxymethylamino)-3-(3-methyl-1,4-dioxo-1,4-dihydronaphthalen-2-ylthio)-1-oxopropan-2-ylamino)-5-oxopentanoic acid [Kumar 2008a]; 1,2-naphthoquinone [Kumar 2008a]; 1,4-naphtho-quinone [Kumar 2008a]; 2,2-dimethyl-2H-benzo[g]chromene-5,10-dione (dehydro-alpha-lapachone) [Kumar 2008a]; 2,2-dimethyl-3,4-dihydro-2H-benzo[g]chromene-5,10-dione [Kumar 2008a]; 2,2-dimethyl-3,4-epoxy-2H-naphtho[2,3-b]pyran-5,10-dione [Kumar 2008a]; 2,3-dichloro-1,4-naphthoquinone [Kumar 2008a]; 2-Hydroxy-1,4-naphthoquinone [Kumar 2008a]; 2-methoxy-1,4-naphthoquinone [Kumar 2008a]; 2-methyl-1,4-naphthoquinone [Kumar 2008a]; 5-hydroxy-1,4-naphthoquinone [Kumar 2008a]; 6-hydroxy-2,2-dimethyl-2H-benzo[g]chromene-5,10-dione [Kumar 2008a]; 6-methoxy-2,2-dimethyl-2H-benzo[g]chromene-5,10-dione [Kumar 2008a]; 7-hydroxy-2,2-dimethyl-2H-benzo[g]chromene-5,10-dione [Kumar 2008a]; 7-methoxy-2,2-dimethyl-2H-benzo[g]chromene-5,10-dione [Kumar 2008a]; 8-hydroxy-2,2-dimethyl-2H-benzo[g]chromene-5,10-dione [Kumar 2008a, John 2010]; 8-methoxy-2,2-dimethyl-2H-benzo[g]chromene-5,10-dione [Kumar 2008a]; 9-hydroxy-2,2-dimethyl-2H-benzo[g]chromene-5,10-dione (alpha-caryopterone) [Kumar 2008a]; 9-methoxy-2,2-dimethyl-2H-benzo[g]chromene-5,10-dione [Kumar 2008a, John 2010]; methyl 2-methyl-5,10-dioxo-5,10-dihydro-2H-benzo[g]chromene-2-carboxylate [Kumar 2008a]; 1-benzyl-5-phenyl-1H-imidazole [Kumar 2008b]; 2-(1H-imidazol-4-yl)benzene-1,3-diol [Kumar 2008b]; 2-(1H-imidazol-4-yl)benzenethiol [Kumar 2008b]; 2-(1H-imidazol-4-yl)phenol [Kumar 2008b, Matsuno 2010, Tomek 2017]; 2-(1H-pyrazol-3-yl)phenol [Kumar 2008b]; 3-(1H-imidazol-4-yl)benzaldehyde [Kumar 2008b, John 2010]; 3-(1H-imidazol-4-yl)benzenethiol [Kumar 2008b]; 3-(1H-imidazol-4-yl)benzonitrile [Kumar 2008b]; 3-(1H-imidazol-4-yl)phenol [Kumar 2008b]; 3-(4H-imidazol-4-yl)benzenethiol [Kumar 2008b]; 3-phenylpyridine [Kumar 2008b]; 4-(1H-imidazol-4-yl)phenol [Kumar 2008b]; 4-(2,6-dimethoxyphenyl)-1H-imidazole [Kumar 2008b]; 4-(2-(methylthio)phenyl)-1H-imidazole [Kumar 2008b]; 4-(2-fluorophenyl)-1H-imidazole [Kumar 2008b, John 2010]; 4-(3-(methylthio)phenyl)-1H-imidazole [Kumar 2008b]; 4-(3-fluorophenyl)-1H-imidazole [Kumar 2008b]; 4-(4-(methylthio)phenyl)-1H-imidazole [Kumar 2008b]
Inhibitors (-) in Homo sapiens: 4-(4-fluorophenyl)-1H-imidazole [Kumar 2008b]; 4-(thiophen-2-yl)-1H-imidazole [Kumar 2008b, John 2010]; 4-fluoro-2-(1H-pyrazol-3-yl)phenol [Kumar 2008b, John 2010]; 4-amino-1,2,5-oxadiazole-3-carboximidamide (competitive) [Yue 2009]; 4-amino-N'-hydroxy-N-(3-isopropylphenyl)-1,2,5-oxadiazole-3-carboximidamide [Yue 2009]; 4-amino-N'-hydroxy-N-(3-methoxyphenyl)-1,2,5-oxadiazole-3-carboximidamide [Yue 2009]; 4-amino-N'-hydroxy-N-(3-methylphenyl)-1,2,5-oxadiazole-3-carboximidamide [Yue 2009]; 4-amino-N'-hydroxy-N-phenyl-1,2,5-oxadiazole-3-carboximidamide [Yue 2009]; 4-amino-N-(2-chlorophenyl)-N'-hydroxy-1,2,5-oxadiazole-3-carboximidamide [Yue 2009]; 4-amino-N-(3-bromo-4-fluorophenyl)-N'-hydroxy-1,2,5-oxadiazole-3-carboximidamide [Yue 2009]; 4-amino-N-(3-bromophenyl)-N'-hydroxy-1,2,5-oxadiazole-3-carboximidamide [Yue 2009]; 4-amino-N-(3-chloro-4-fluorophenyl)-N'-hydroxy-1,2,5-oxadiazole-3-carboximidamide [Yue 2009, Tomek 2017]; 4-amino-N-(3-chlorophenyl)-1,2,5-oxadiazole-3-carbohydrazonamide [Yue 2009]; 4-amino-N-(3-chlorophenyl)-N'-hydroxy-1,2,5-oxadiazole-3-carboximidamide [Yue 2009]; 4-amino-N-(3-ethylphenyl)-N'-hydroxy-1,2,5-oxadiazole-3-carboximidamide [Yue 2009]; 4-amino-N-(3-fluorophenyl)-N'-hydroxy-1,2,5-oxadiazole-3-carboximidamide [Yue 2009]; 4-amino-N-(3-tert-butylphenyl)-N'-hydroxy-1,2,5-oxadiazole-3-carboximidamide [Yue 2009]; 4-amino-N-(4-chlorophenyl)-N'-hydroxy-1,2,5-oxadiazole-3-carboximidamide [Yue 2009]; menadione (menadione effectively inhibits L-Trp oxidation from reactions supported with ascorbaic acid/methylene blue) [Pearson 2010]; methylene blue (addition of methylene blue (0-0.1 mM) to NADPH-cytochrome P450 reductase-supported D-Trp incubations (with or without cytochrome b5) leads to concentration-dependent inhibition of IDO activity, addition of methylene blue (0-0.03 mM) to NADPH-cytochrome P450 reductase-supported L-Trp oxidation reactions results in a switch from substrate inhibition kinetics to Michaelis-Menten with increasing methylene blue concentration decreasing the affinity of IDO for L-Trp) [Pearson 2010]; cyanide (prebinding of cyanide to the enzyme facilitates L-Trp binding by 22fold but retards its dissociation by 2fold, indicating that cyanide binding to the heme iron introduces structural changes to the protein matrix allowing faster access of the substrate to the active site and slower dissociation from it. Prebinding of L-Trp to the enzyme retards cyanide binding by about 13fold) [Lu 2010]
Inhibitors (-) in Homo sapiens: (2,4-dichlorophenyl)methanethiol [Matsuno 2010]; (2-chlorophenyl)methanethiol [Matsuno 2010]; (3,4-dichlorophenyl)methanethiol [Matsuno 2010]; (4-chlorophenyl)methanethiol [Matsuno 2010]; (4-chlorophenyl)methanol [Matsuno 2010]; (4-fluorophenyl)methanethiol [Matsuno 2010]; (4-methoxyphenyl)methanethiol [Matsuno 2010]; (4-methylphenyl)methanethiol [Matsuno 2010]; 1-(4-chlorobenzyl)urea [Matsuno 2010]; 1-(4-chlorophenyl)methanamine [Matsuno 2010]; 1-(4-chlorophenyl)thiourea [Matsuno 2010]; 1-[2-(4-chlorophenyl)ethyl]thiourea [Matsuno 2010]; 2,4-dichlorobenzyl carbamimidothioate hydrobromide [Matsuno 2010]; 2-(2-chlorophenyl)ethyl carbamimidothioate hydrobromide [Matsuno 2010]; 2-(3-chlorophenyl)ethyl carbamimidothioate hydrobromide [Matsuno 2010]; 2-(4-chlorophenyl)ethanamine [Matsuno 2010]; 2-(4-chlorophenyl)ethyl carbamimidothioate hydrobromide [Matsuno 2010]; 2-chlorobenzyl carbamimidothioate hydrochloride [Matsuno 2010]; 3,4-dichlorobenzyl carbamimidothioate hydrochloride [Matsuno 2010]; 3-chlorobenzyl carbamimidothioate hydrochloride [Matsuno 2010]; 4-(phenylcarbonyl)benzyl carbamimidothioate hydrobromide [Matsuno 2010]; 4-(propan-2-yl)benzyl carbamimidothioate hydrobromide [Matsuno 2010]; 4-(trifluoromethyl)benzyl carbamimidothioate hydrochloride [Matsuno 2010]; 4-amino-N-benzyl-N'-hydroxy-1,2,5-oxadiazole-3-carboximidamide [Matsuno 2010]; 4-bromobenzyl carbamimidothioate hydrobromide [Matsuno 2010]; 4-chlorobenzenesulfonic acid [Matsuno 2010]; 4-chlorobenzenethiol [Matsuno 2010]; 4-chlorobenzyl carbamimidothioate hydrochloride [Matsuno 2010]; 4-chlorobenzyl N,N'-dimethylcarbamimidothioate - 1-chlorotetraoxidane (1:1) [Matsuno 2010]; 4-cyanobenzyl carbamimidothioate hydrobromide [Matsuno 2010]; 4-ethylbenzyl carbamimidothioate hydrochloride [Matsuno 2010]; 4-fluorobenzyl carbamimidothioate hydrochloride [Matsuno 2010]; 4-methoxybenzyl carbamimidothioate hydrochloride [Matsuno 2010]; 4-methylbenzyl carbamimidothioate hydrochloride [Matsuno 2010]; 4-nitrobenzyl carbamimidothioate hydrochloride [Matsuno 2010]; 4-tert-butylbenzyl carbamimidothioate hydrobromide [Matsuno 2010]; 4-[(carbamimidoylsulfanyl)methyl]benzoic acid hydrochloride [Matsuno 2010]; benzyl carbamimidothioate hydrochloride [Matsuno 2010]; exiguamine A [Matsuno 2010, Di Pucchio 2010, Roehrig 2010]; menadione [Matsuno 2010, Di Pucchio 2010]; methyl 4-[(carbamimidoylsulfanyl)methyl]benzenesulfinate hydrobromide [Matsuno 2010]; methyl N-(4-chlorophenyl)carbamimidothioate hydroiodide [Matsuno 2010]
Inhibitors (-) in Homo sapiens: methyl N-[2-(4-chlorophenyl)ethyl]carbamimidothioate hydroiodide [Matsuno 2010]; phenylmethanethiol [Matsuno 2010]; sodium 4-chlorobenzenesulfinate [Matsuno 2010]; 2,2-dimethyl-1a,9b-dihydro-2H-benzo[g]oxireno[c]chromene-4,9-dione [John 2010]; 2-methylnaphthalene-1,4-dione [John 2010]; 3-hydroxy-2,2-dimethyl-4-(morpholin-4-yl)-3,4-dihydro-2H-benzo[g]chromene-5,10-dione [John 2010]; 3-hydroxy-4-methoxy-2,2-dimethyl-2H-benzo[g]chromene-5,10-dione [John 2010]; 4-(benzylamino)-3-hydroxy-2,2-dimethyl-3,4-dihydro-2H-benzo[g]chromene-5,10-dione [John 2010]; 4-(butylamino)-3-hydroxy-2,2-dimethyl-3,4-dihydro-2H-benzo[g]chromene-5,10-dione [John 2010]; 4-phenylimidazole (weak noncompetitive inhibitor of IDO) [John 2010]; 4-[2-(methylsulfanyl)phenyl]-1H-imidazole [John 2010]; 4-[3-(methylsulfanyl)phenyl]-1H-imidazole [John 2010]; 6-hydroxy-2,2-dimethyl-3,4-dihydro-2H-benzo[g]chromene-5,10-dione [John 2010]; gamma-glutamyl-S-(3-methyl-1,4-dioxo-1,4-dihydronaphthalen-2-yl)cysteinylglycine [John 2010]; naphthalene-1,4-dione [John 2010, Tomek 2017]; 1-methyl-D-tryptophan (competitive inhibitor) [Di Pucchio 2010]; 1-methyl-L-tryptophan (competitive inhibitor) [Di Pucchio 2010]; 4-amino-1,2,3-oxadiazole-3-carboximidamide [Di Pucchio 2010]; beta-carboline [Di Pucchio 2010]; epigallocatechin gallate [Di Pucchio 2010]; exiguamine B [Di Pucchio 2010]; methyl-thiohydantoin-L-tryptophan (competitive inhibitor) [Di Pucchio 2010]; 1-methyl-D-tryptophan (the isomer is more effective in inhibiting IDO than 1-methyl-L-tryptophan) [Matteoli 2010]; 1-methyl-L-tryptophan (the isomer is less effective in inhibiting IDO than 1-methyl-D-tryptophan) [Matteoli 2010]; sodium butyrate does not inhibit the activity of IDO [Jiang 2010]; baicalein (uncompetitive reversible potent IDO-1 inhibitor) [Yu 2010]; Berberine (uncompetitive reversible potent IDO-1 inhibitor) [Yu 2010]; Jatrorrhizine (irreversible potent IDO-1 inhibitor) [Yu 2010]; the traditional Chinese medicinal prescription Oren-gedoku-to significantly inhibits recombinant human IDO-1 activity in vitro [Yu 2010]; palmatine (irreversible potent IDO-1 inhibitor) [Yu 2010]; (3-hydroxyphenyl)(phenyl)methanone [Roehrig 2010]; (4E,4'E)-4,4'-bis(isopropylimino)-2,2'-binaphthyl-1,1'-(4H,4'H)-dione [Roehrig 2010]; (4E,4'E)-4,4'-bis(pentan-3-ylimino)-2,2'-binaphthyl-1,1'-(4H,4'H)-dione [Roehrig 2010]; (E)-4-(isopropylimino)-2-methylnaphthalen-1(4H)-one [Roehrig 2010]; (R)-2-amino-N-(4-hydroxynaphth-1-yl)propanamide [Roehrig 2010]
Inhibitors (-) in Homo sapiens: (S)-2-amino-N-(4-hydroxynaphth-1-yl)propanamide [Roehrig 2010]; 1-(1,3-benzothiazol-2-ylsulfanyl)-N,N-dimethylmethanamine [Roehrig 2010]; 2-amino-3-hydroxy-N-(4-hydroxynaphthalen-1-yl)propanamide [Roehrig 2010]; 2-amino-N-(4-hydroxynaphth-1-yl)acetamide [Roehrig 2010]; 2-mercaptobenzothiazole [Roehrig 2010]; 2-phenoxyaniline [Roehrig 2010]; 3-(1H-1,2,3-triazol-5-yl)pyridine [Roehrig 2010, Huang 2011]; 4-(1H-1,2,3-triazol-5-yl)pyridine [Roehrig 2010]; 4-(2-(diethylamino)ethylamino)-1-naphthol [Roehrig 2010]; 4-(2-hydroxyethoxy)-1-naphthol [Roehrig 2010]; 4-(benzylamino)-1-naphthol [Roehrig 2010]; 4-(cyclohexylamino)-1-naphthol [Roehrig 2010]; 4-(dimethylamino)naphthalen-1-ol [Roehrig 2010]; 4-(ethylamino)-1-naphthol [Roehrig 2010]; 4-(isobutylamino)-1-naphthol [Roehrig 2010]; 4-(isopropylamino)-1-naphthol [Roehrig 2010]; 4-(methylamino)naphthalen-1-ol [Roehrig 2010]; 4-(pent-3-ylamino)-1-naphthol [Roehrig 2010]; 4-(propylamino)-1-naphthol [Roehrig 2010]; 4-(tert-butylamino)naphthalen-1-ol [Roehrig 2010]; 4-amino-1-naphthol [Roehrig 2010]; 4-hydroxycarbazole [Roehrig 2010]; 4-methoxy-1-naphthylamine [Roehrig 2010]; 4-phenyl-1,3-thiazol-2-amine [Roehrig 2010]; 4-phenyl-1,3-thiazole-2-thiol [Roehrig 2010]; 5-(ethylamino)quinolin-8-ol [Roehrig 2010]; 5-(isopropylamino)quinolin-8-ol [Roehrig 2010]; 5-amino-8-hydroxyquinoline [Roehrig 2010]; 5-chloro-1,3-benzothiazole-2(3H)-thione [Roehrig 2010]; 5-phenyl-1H-1,2,3-triazole [Roehrig 2010, Huang 2011]; 9-fluorenone [Roehrig 2010]; 9-hydroxyfluorene [Roehrig 2010]; benzophenone [Roehrig 2010]; Dichlorophene [Roehrig 2010]; not inhibited by 1-methyl-D-tryptophan [Roehrig 2010]; N,N-dimethyl-1-[(4-phenyl-1,3-thiazol-2-yl)sulfanyl]methanamine [Roehrig 2010]; N-(4-hydroxy-1-naphthyl)ethane-1,2-diaminium chloride [Roehrig 2010]; N-(4-hydroxy-1-naphthyl)propane-1,3-diaminium chloride [Roehrig 2010]; N-(4-hydroxynaphthalen-1-yl)pyrrolidine-2-carboxamide [Roehrig 2010]; N-phenyl-p-phenylenediamine [Roehrig 2010]; naphthalene-1,4-diol [Roehrig 2010]; primaquine [Roehrig 2010]; quinolin-8-ol [Roehrig 2010]; 1-methyl-tryptophan [Avril 2010]; 1-methyl-D-tryptophan (selective inhibition of IDO2, 1DMT is not efficacious in a tumor model on an IDO1-/- background) [Fatokun 2013]; 1-methyl-L-tryptophan (better inhibitor of IDO2 enzymatic activity than 1DMT in both cell-free and cellular assays) [Fatokun 2013]; 2-([5-(3-methoxyphenyl)[1,3]thiazolo[2,3-c][1,2,4]triazol-3-yl]sulfanyl)-N-(5-methyl-1,3-thiazol-2-yl)acetamide (poor inhibitor; poor inhibitor) [Meininger 2011]
Inhibitors (-) in Homo sapiens: methyl thiohydantoin-Trp [Meininger 2011]; no inhibition by phenylthiohydantoin-Trp; no inhibition by phenylthiohydantoin-Trp [Meininger 2011]; N-(1,3-benzodioxol-5-yl)-2-([5-(4-methylphenyl)[1,3]thiazolo[2,3-c][1,2,4]triazol-3-yl]sulfanyl)acetamide (a reversible inhibitor of IDO1. highly specific for IDO1 compared to IDO2, docking analysis with IDO1 and IDO2; a reversible inhibitor of IDO1. highly specific for IDO1 compared to IDO2, docking analysis with IDO1 and IDO2) [Meininger 2011]; N-carbamoyl-2-([5-(4-methylphenyl)[1,3]thiazolo[2,3-c][1,2,4]triazol-3-yl]sulfanyl)acetamide (poor inhibitor; poor inhibitor) [Meininger 2011]; N-methyl-L-Trp [Meininger 2011]; 1-methyl-tryptophan (competitive) [Huang 2011]; 1H-benzotriazole [Huang 2011]; 4-bromo-5-(4-methylphenyl)-1H-1,2,3-triazole [Huang 2011]; 4-iodo-5-phenyl-1H-1,2,3-triazole [Huang 2011]; 4-nitro-5-(4-nitrophenyl)-1H-1,2,3-triazole [Huang 2011]; 5-(2-bromophenyl)-1H-1,2,3-triazole [Huang 2011]; 5-(2-chlorophenyl)-1H-1,2,3-triazole [Huang 2011]; 5-(2-methoxyphenyl)-1H-1,2,3-triazole [Huang 2011]; 5-(4-bromophenyl)-1H-1,2,3-triazole [Huang 2011]; 5-(4-chlorophenyl)-1H-1,2,3-triazole [Huang 2011]; 5-(4-fluorophenyl)-1H-1,2,3-triazole [Huang 2011]; 5-(4-methoxyphenyl)-1H-1,2,3-triazole [Huang 2011]; ethyl 1-(4-chlorophenyl)-1H-1,2,3-triazole-4-carboxylate [Huang 2011]; structure-activity relationship and enzyme kinetics of 4-aryl-1H-1,2,3-triazoles as indoleamine 2,3-dioxygenase inhibitors, molecular docking studies, overview. An electron-withdrawing group with low steric hindrance near the NH group of triazoles is necessary for the IDO inhibition. No inhibition by 5-(4-methylphenyl)-1H-1,2,3-triazole, methyl 4-(1H-1,2,3-triazol-5-yl)benzoate, 4-bromo-5-phenyl-1H-1,2,3-triazole, 4-chloro-5-phenyl-1H-1,2,3-triazole, 1H-benzotriazol-1-ol, and 5-(4-bromophenyl)-1H-tetrazole [Huang 2011]; cyanide (inhibits the dioxygenase activity) [Freewan 2013]; H2O2 (inhibits the dioxygenase activity in a manner abrogated by L-Trp. Physiological peroxidase substrates, ascorbate or tyrosine, enhanced rIDO-mediated H2O2 consumption and attenuated H2O2-induced protein oxidation and dioxygenase inhibition. H2O2 alters the heme active site of recombinant IDO) [Freewan 2013]; the dioxygenase enzyme activity is inhibited by free radical scavengers. Protection of the dioxygenase enzyme function by L-Trp coincides with its oxidation into oxindolylalanine and kynurenine and the formation of a compound II-type ferryl-oxo heme [Freewan 2013]
Inhibitors (-) in Homo sapiens: 1-methyl-D-tryptophan (competitive inhibition of IDO2, antitumour activity, selectivity of 1-methyltryptophan inhibition of IDO1 and IDO2) [Pantouris 2014]; 1-methyl-L-tryptophan (competitive inhibition of IDO1, antitumour activity, selectivity of 1-methyl L-tryptophan inhibition of IDO1 and IDO2; competitive inhibition of IDO2, antitumour activity, selectivity of 1-methyltryptophan inhibition of IDO1 and IDO2) [Pantouris 2014]; D-tryptophan (low inhibition) [Pantouris 2014]; L-tryptophan [Pantouris 2014]; no inhibition of IDO1 by 1-methy-D-tryptophan; no inhibition of IDO1 by L-tryptophan [Pantouris 2014]; 1-methyl-L-tryptophan (competitive versus L-Trp and noncompetitive versus O2. When 1-Me-L-Trp is the only indoleamine in the reaction mixture, it is a very slow substrate for hIDO1) [Kolawole 2015]; norharmane (NHM, noncompetitive versus L-Trp and competitive versus O2) [Kolawole 2015]; 4-phenyl-imidazole (4-phenyl-imidazole coordinates transiently to the heme iron) [Nienhaus 2017]; 3-[4-[2-(4-bromophenyl)hydrazinesulfonyl]phenyl]propanoic acid (EC50 is 183 nm) [Cheng 2014]; 4-(methanesulfonyl)-N'-(3-methylphenyl)benzene-1-sulfonohydrazide (EC5 is 7846 nm) [Cheng 2014]; 4-bromo-N'-(4-bromophenyl)benzene-1-sulfonohydrazide (EC50 is 374 nm) [Cheng 2014]; 4-cyano-N'-(3-methylphenyl)benzene-1-sulfonohydrazide (EC50 is 3404 nm) [Cheng 2014]; 4-[2-(4-bromophenyl)hydrazinesulfonyl]benzoic acid (EC50 is 172 nm) [Cheng 2014]; methyl 3-[4-[2-(4-bromophenyl)hydrazinesulfonyl]phenyl]propanoate (EC50 is 465 nm) [Cheng 2014]; structure-activity relationships of phenyl benzenesulfonylhydrazides as indoleamine 2,3-dioxygenase inhibitors, overview. Coupling reactions between various benzenesulfonyl chlorides and phenylhydrazides are utilized to synthesize the sulfonylhydrazides bearing various substituents. EC50 values, overview [Cheng 2014]; N'-(3-methylphenyl)-4-[[5-(trifluoromethyl)pyridin-2-yl]oxy]benzene-1-sulfonohydrazide (EC50 is 296 nm) [Cheng 2014]; N'-(4-bromophenyl)-4-cyanobenzene-1-sulfonohydrazide (EC50 is 134 nm) [Cheng 2014]; N'-(4-bromophenyl)-4-methoxybenzene-1-sulfonohydrazide (EC50 is 640 nm) [Cheng 2014]; N'-(4-bromophenyl)benzenesulfonohydrazide (EC50 is 128 nm) [Cheng 2014]; N-(4-[2-[4-(trifluoromethyl)phenyl]hydrazinesulfonyl]phenyl)acetamide (EC50 is 181 nm) [Cheng 2014]; N-[4-(2-phenylhydrazinesulfonyl)phenyl]acetamide (EC50 is over 0.010 mM) [Cheng 2014]; N-[4-[2-(2,4-difluorophenyl)hydrazinesulfonyl]phenyl]acetamide (EC50 is over 0.010 mM) [Cheng 2014]

References:
[Southan 1996] Southan, M.D.; Truscott, R.J.W.; Jamie, J.F.; Pelosi, L.; Walker, M.J.; Maeda, H.; Iwamoto, Y.; Tone, S. Structural requirements of the competitive binding site of recombinant human indoleamine 2,3-dioxygenase (1996), Med. Chem. Res., 6, 343-352.
[Thomas 1999] Thomas, S.R.; Stocker, R. Redox reactions related to indoleamine 2,3-dioxygenase and tryptophan metabolism along the kynurenine pathway (1999), Redox Rep., 4, 199-220.
[Samelson-Jones 2006] Samelson-Jones, B.J.; Yeh, S.R. Interactions between nitric oxide and indoleamine 2,3-dioxygenase (2006), Biochemistry, 45, 8527-8538.
[Vottero 2006] Vottero, E.; Balgi, A.; Woods, K.; Tugendreich, S.; Melese, T.; Andersen, R.J.; Mauk, A.G.; Roberge, M. Inhibitors of human indoleamine 2,3-dioxygenase identified with a target-based screen in yeast (2006), Biotechnol. J., 1, 282-288.
[Brastianos 2006] Brastianos, H.C.; Vottero, E.; Patrick, B.O.; Van Soest, R.; Matainaho, T.; Mauk, A.G.; Andersen, R.J. Exiguamine A, an indoleamine-2,3-dioxygenase (IDO) inhibitor isolated from the marine sponge Neopetrosia exigua (2006), J. Am. Chem. Soc., 128, 16046-16047.
[Pereira 2006] Pereira, A.; Vottero, E.; Roberge, M.; Mauk, A.G.; Andersen, R.J. Indoleamine 2,3-dioxygenase inhibitors from the Northeastern Pacific Marine Hydroid Garveia annulata (2006), J. Nat. Prod., 69, 1496-1499.
[Sugimoto 2006] Sugimoto, H.; Oda, S.; Otsuki, T.; Hino, T.; Yoshida, T.; Shiro, Y. Crystal structure of human indoleamine 2,3-dioxygenase: catalytic mechanism of O2 incorporation by a heme-containing dioxygenase (2006), Proc. Natl. Acad. Sci. USA, 103, 2611-2616.
[Austin 2009] Austin, C.J.; Astelbauer, F.; Kosim-Satyaputra, P.; Ball, H.J.; Willows, R.D.; Jamie, J.F.; Hunt, N.H. Mouse and human indoleamine 2,3-dioxygenase display some distinct biochemical and structural properties (2009), Amino Acids, 36, 99-106.
[Metz 2007] Metz, R.; Duhadaway, J.B.; Kamasani, U.; Laury-Kleintop, L.; Muller, A.J.; Prendergast, G.C. Novel tryptophan catabolic enzyme IDO2 is the preferred biochemical target of the antitumor indoleamine 2,3-dioxygenase inhibitory compound D-1-methyl-tryptophan (2007), Cancer Res., 67, 7082-7087.
[Thomas 2007] Thomas, S.R.; Terentis, A.C.; Cai, H.; Takikawa, O.; Levina, A.; Lay, P.A.; Freewan, M.; Stocker, R. Post-translational regulation of human indoleamine 2,3-dioxygenase activity by nitric oxide (2007), J. Biol. Chem., 282, 23778-23787.
[Macchiarulo 2009] Macchiarulo, A.; Camaioni, E.; Nuti, R.; Pellicciari, R. Highlights at the gate of tryptophan catabolism: a review on the mechanisms of activation and regulation of indoleamine 2,3-dioxygenase (IDO), a novel target in cancer disease (2009), Amino Acids, 37, 219-229.
[Nakashima 2008] Nakashima, H.; Uto, Y.; Nakata, E.; Nagasawa, H.; Ikkyu, K.; Hiraoka, N.; Nakashima, K.; Sasaki, Y.; Sugimoto, H.; Shiro, Y.; Hashimoto, T.; Okamoto, Y.; Asakawa, Y.; Hori, H. Synthesis and biological activity of 1-methyl-tryptophan-tirapazamine hybrids as hypoxia-targeting indoleamine 2,3-dioxygenase inhibitors (2008), Bioorg. Med. Chem., 16, 8661-8669.
[Curti 2009] Curti, A.; Trabanelli, S.; Salvestrini, V.; Baccarani, M.; Lemoli, R.M. The role of indoleamine 2,3-dioxygenase in the induction of immune tolerance: focus on hematology (2009), Blood, 113, 2394-2401.
[Qian 2009] Qian, F.; Villella, J.; Wallace, P.K.; Mhawech-Fauceglia, P.; Tario, J.D.; Andrews, C.; Matsuzaki, J.; Valmori, D.; Ayyoub, M.; Frederick, P.J.; Beck, A.; Liao, J.; Cheney, R.; Moysich, K.; Lele, S.; Shrikant, P.; Old, L.J.; Odunsi, K. Efficacy of levo-1-methyl tryptophan and dextro-1-methyl tryptophan in reversing indoleamine-2,3-dioxygenase-mediated arrest of T-cell proliferation in human epithelial ovarian cancer (2009), Cancer Res., 69, 5498-5504.
[Spekker 2009] Spekker, K.; Czesla, M.; Ince, V.; Heseler, K.; Schmidt, S.K.; Schares, G.; Daeubener, W. Indoleamine 2,3-dioxygenase is involved in defense against Neospora caninum in human and bovine cells (2009), Infect. Immun., 77, 4496-4501.
[Lu 2009] Lu, C.; Lin, Y.; Yeh, S.R. Inhibitory substrate binding site of human indoleamine 2,3-dioxygenase (2009), J. Am. Chem. Soc., 131, 12866-12867.
[Nickel 2009] Nickel, E.; Nienhaus, K.; Lu, C.; Yeh, S.R.; Nienhaus, G.U. Ligand and substrate migration in human indoleamine 2,3-dioxygenase (2009), J. Biol. Chem., 284, 31548-31554.
[Chen 2008] Chen, W.; Liang, X.; Peterson, A.J.; Munn, D.H.; Blazar, B.R. The indoleamine 2,3-dioxygenase pathway is essential for human plasmacytoid dendritic cell-induced adaptive T regulatory cell generation (2008), J. Immunol., 181, 5396-5404.
[Kumar 2008a] Kumar, S.; Malachowski, W.P.; DuHadaway, J.B.; LaLonde, J.M.; Carroll, P.J.; Jaller, D.; Metz, R.; Prendergast, G.C.; Muller, A.J. Indoleamine 2,3-dioxygenase is the anticancer target for a novel series of potent naphthoquinone-based inhibitors (2008), J. Med. Chem., 51, 1706-1718.
[Kumar 2008b] Kumar, S.; Jaller, D.; Patel, B.; LaLonde, J.M.; DuHadaway, J.B.; Malachowski, W.P.; Prendergast, G.C.; Muller, A.J. Structure based development of phenylimidazole-derived inhibitors of indoleamine 2,3-dioxygenase (2008), J. Med. Chem., 51, 4968-4977.
[Yue 2009] Yue, E.W.; Douty, B.; Wayland, B.; Bower, M.; Liu, X.; Leffet, L.; Wang, Q.; Bowman, K.J.; Hansbury, M.J.; Liu, C.; Wei, M.; Li, Y.; Wynn, R.; Burn, T.C.; Koblish, H.K.; Fridman, J.S.; Metcalf, B.; Scherle, P.A.; Combs, A.P. Discovery of potent competitive inhibitors of indoleamine 2,3-dioxygenase with in vivo pharmacodynamic activity and efficacy in a mouse melanoma model (2009), J. Med. Chem., 52, 7364-7367.
[Pearson 2010] Pearson, J.T.; Siu, S.; Meininger, D.P.; Wienkers, L.C.; Rock, D.A. In vitro modulation of cytochrome P450 reductase supported indoleamine 2,3-dioxygenase activity by allosteric effectors cytochrome b5 and methylene blue (2010), Biochemistry, 49, 2647-2656.
[Lu 2010] Lu, C.; Lin, Y.; Yeh, S.R. Spectroscopic studies of ligand and substrate binding to human indoleamine 2,3-dioxygenase (2010), Biochemistry, 49, 5028-5034.
[Matsuno 2010] Matsuno, K.; Takai, K.; Isaka, Y.; Unno, Y.; Sato, M.; Takikawa, O.; Asai, A. S-benzylisothiourea derivatives as small-molecule inhibitors of indoleamine-2,3-dioxygenase (2010), Bioorg. Med. Chem. Lett., 20, 5126-5129.
[John 2010] John, S.; Thangapandian, S.; Sakkiah, S.; Lee, K.W. Identification of potent virtual leads to design novel indoleamine 2,3-dioxygenase inhibitors: pharmacophore modeling and molecular docking studies (2010), Eur. J. Med. Chem., 45, 4004-4012.
[Di Pucchio 2010] Di Pucchio, T.; Danese, S.; De Cristofaro, R.; Rutella, S. Inhibitors of indoleamine 2,3-dioxygenase: a review of novel patented lead compounds (2010), Expert Opin. Ther. Pat., 20, 229-250.
[Matteoli 2010] Matteoli, G.; Mazzini, E.; Iliev, I.D.; Mileti, E.; Fallarino, F.; Puccetti, P.; Chieppa, M.; Rescigno, M. Gut CD103+ dendritic cells express indoleamine 2,3-dioxygenase which influences T regulatory/T effector cell balance and oral tolerance induction (2010), Gut, 59, 595-604.
[Jiang 2010] Jiang, G.M.; He, Y.W.; Fang, R.; Zhang, G.; Zeng, J.; Yi, Y.M.; Zhang, S.; Bu, X.Z.; Cai, S.H.; Du, J. Sodium butyrate down-regulation of indoleamine 2, 3-dioxygenase at the transcriptional and post-transcriptional levels (2010), Int. J. Biochem. Cell Biol., 42, 1840-1846.
[Yu 2010] Yu, C.J.; Zheng, M.F.; Kuang, C.X.; Huang, W.D.; Yang, Q. Oren-gedoku-to and its constituents with therapeutic potential in Alzheimers disease inhibit indoleamine 2, 3-dioxygenase activity in vitro (2010), J. Alzheimers Dis., 22, 257-266.
[Roehrig 2010] Roehrig, U.F.; Awad, L.; Grosdidier, A.; Larrieu, P.; Stroobant, V.; Colau, D.; Cerundolo, V.; Simpson, A.J.; Vogel, P.; Van den Eynde, B.J.; Zoete, V.; Michielin, O. Rational design of indoleamine 2,3-dioxygenase inhibitors (2010), J. Med. Chem., 53, 1172-1189.
[Avril 2010] Avril, T.; Saikali, S.; Vauleon, E.; Jary, A.; Hamlat, A.; De Tayrac, M.; Mosser, J.; Quillien, V. Distinct effects of human glioblastoma immunoregulatory molecules programmed cell death ligand-1 (PDL-1) and indoleamine 2,3-dioxygenase (IDO) on tumour-specific T cell functions (2010), J. Neuroimmunol., 225, 22-33.
[Mao 2011] Mao, R.; Zhang, J.; Jiang, D.; Cai, D.; Levy, J.M.; Cuconati, A.; Block, T.M.; Guo, J.T.; Guo, H. Indoleamine 2,3-dioxygenase mediates the antiviral effect of gamma interferon against hepatitis B virus in human hepatocyte-derived cells (2011), J. Virol., 85, 1048-1057.
[Fatokun 2013] Fatokun, A.A.; Hunt, N.H.; Ball, H.J. Indoleamine 2,3-dioxygenase 2 (IDO2) and the kynurenine pathway: characteristics and potential roles in health and disease (2013), Amino Acids, 45, 1319-1329.
[Meininger 2011] Meininger, D.; Zalameda, L.; Liu, Y.; Stepan, L.P.; Borges, L.; McCarter, J.D.; Sutherland, C.L. Purification and kinetic characterization of human indoleamine 2,3-dioxygenases 1 and 2 (IDO1 and IDO2) and discovery of selective IDO1 inhibitors (2011), Biochim. Biophys. Acta, 1814, 1947-1954.
[Huang 2011] Huang, Q.; Zheng, M.; Yang, S.; Kuang, C.; Yu, C.; Yang, Q. Structure-activity relationship and enzyme kinetic studies on 4-aryl-1H-1,2,3-triazoles as indoleamine 2,3-dioxygenase (IDO) inhibitors (2011), Eur. J. Med. Chem., 46, 5680-5687.
[Freewan 2013] Freewan, M.; Rees, M.D.; Plaza, T.S.; Glaros, E.; Lim, Y.J.; Wang, X.S.; Yeung, A.W.; Witting, P.K.; Terentis, A.C.; Thomas, S.R. Human indoleamine 2,3-dioxygenase is a catalyst of physiological heme peroxidase reactions: implications for the inhibition of dioxygenase activity by hydrogen peroxide (2013), J. Biol. Chem., 288, 1548-1567.
[Pantouris 2014] Pantouris, G.; Serys, M.; Yuasa, H.J.; Ball, H.J.; Mowat, C.G. Human indoleamine 2,3-dioxygenase-2 has substrate specificity and inhibition characteristics distinct from those of indoleamine 2,3-dioxygenase-1 (2014), Amino Acids, 46, 2155-2163 .
[Kolawole 2015] Kolawole, A.O.; Hixon, B.P.; Dameron, L.S.; Chrisman, I.M.; Smirnov, V.V. Catalytic activity of human indoleamine 2,3-dioxygenase (hIDO1) at low oxygen (2015), Arch. Biochem. Biophys., 570, 47-57 .
[Nienhaus 2017] Nienhaus, K.; Nickel, E.; Nienhaus, G.U. Substrate binding in human indoleamine 2,3-dioxygenase 1 a spectroscopic analysis (2017), Biochim. Biophys. Acta, 1865, 453-463 .
[Cheng 2014] Cheng, M.F.; Hung, M.S.; Song, J.S.; Lin, S.Y.; Liao, F.Y.; Wu, M.H.; Hsiao, W.; Hsieh, C.L.; Wu, J.S.; Chao, Y.S.; Shih, C.; Wu, S.Y.; Ueng, S.H. Discovery and structure-activity relationships of phenyl benzenesulfonylhydrazides as novel indoleamine 2,3-dioxygenase inhibitors (2014), Bioorg. Med. Chem. Lett., 24, 3403-3406 .
[Tomek 2017] Tomek, P.; Palmer, B.D.; Flanagan, J.U.; Sun, C.; Raven, E.L.; Ching, L.M. Discovery and evaluation of inhibitors to the immunosuppressive enzyme indoleamine 2,3-dioxygenase 1 (IDO1) probing the active site-inhibitor interactions (2017), Eur. J. Med. Chem., 126, 983-996 .
[Roehrig 2019] Roehrig, U.F.; Reynaud, A.; Majjigapu, S.R.; Vogel, P.; Pojer, F.; Zoete, V. Inhibition mechanisms of indoleamine 2,3-dioxygenase 1 (IDO1) (2019), J. Med. Chem., 62, 8784-8795 .
[Dolsak 2021] Dolsak, A.; Gobec, S.; Sova, M. Indoleamine and tryptophan 2,3-dioxygenases as important future therapeutic targets (2021), Pharmacol. Ther., 221, 107746 .